Peroxisomal fatty acid beta-oxidation in Rattus norvegicus (Rat)

Class: Lipid metabolism

Member: ATP-binding cassette sub-family D member 3, gene Abcd3, UniProt P16970, EC 3.1.2.-, 7.6.2.-
  a long-chain fatty acyl-CoA + H2O => a long-chain fatty acid + CoA + H(+) [RHEA:67680]
  a long-chain fatty acid(in) + ATP + H2O => a long-chain fatty acid(out) + ADP + phosphate + H(+) [RHEA:67684]
  a very long-chain fatty acyl-CoA + H2O => a very long-chain fatty acid + CoA + H(+) [RHEA:67072]
  a very long-chain fatty acid(in) + ATP + H2O => a very long-chain fatty acid(out) + ADP + phosphate + H(+) [RHEA:67080]
  phytanoyl-CoA + H2O => 3,7,11,15-tetramethylhexadecanoate + CoA + H(+) [RHEA:40419]
  3,7,11,15-tetramethylhexadecanoate(in) + ATP + H2O => 3,7,11,15-tetramethylhexadecanoate(out) + ADP + phosphate + H(+) [RHEA:86875]
  pristanoyl-CoA + H2O => 2,6,10,14-tetramethylpentadecanoate + CoA + H(+) [RHEA:40415]
  2,6,10,14-tetramethylpentadecanoate(in) + ATP + H2O => 2,6,10,14-tetramethylpentadecanoate(out) + ADP + phosphate + H(+) [RHEA:67688]
  hexadecanedioyl-CoA + H2O => hexadecanedioate + CoA + H(+) [RHEA:67696]
  hexadecanedioate(in) + ATP + H2O = hexadecanedioate(out) + ADP + phosphate + H(+) [RHEA:67692]
  (5Z,8Z,11Z,14Z,17Z)-eicosapentaenoyl-CoA + H2O => (5Z,8Z,11Z,14Z,17Z)-eicosapentaenoate + CoA + H(+) [RHEA:67712]
  (5Z,8Z,11Z,14Z,17Z)-eicosapentaenoate(in) + ATP + H2O => (5Z,8Z,11Z,14Z,17Z)-eicosapentaenoate(out) + ADP + phosphate + H(+) [RHEA:67708]
  (4Z,7Z,10Z,13Z,16Z,19Z)-docosahexaenoyl-CoA + H2O => (4Z,7Z,10Z,13Z,16Z,19Z)-docosahexaenoate + CoA + H(+) [RHEA:67700]
  (4Z,7Z,10Z,13Z,16Z,19Z)-docosahexaenoate(in) + ATP + H2O => (4Z,7Z,10Z,13Z,16Z,19Z)-docosahexaenoate(out) + ADP + phosphate + H(+) [RHEA:67704]
  docosanoate + CoA + H(+) => docosanoyl-CoA + H2O [RHEA:40783]
  docosanoate(in) + ATP + H2O => docosanoate(out) + ADP + phosphate + H(+) [RHEA:67092]
  tetracosanoyl-CoA + H2O => tetracosanoate + CoA + H(+) [RHEA:40787]
  tetracosanoate(in) + ATP + H2O => tetracosanoate(out) + ADP + phosphate + H(+) [RHEA:67088]
  hexacosanoyl-CoA + H2O => hexacosanoate + CoA + H(+) [RHEA:40791]
  hexacosanoate(in) + ATP + H2O => hexacosanoate(out) + ADP + phosphate + H(+) [RHEA:67084]
  Location: Peroxisome membrane; Multi-pass membrane protein
  Evidence for the pathway: by similarity
Member: 3-ketoacyl-CoA thiolase A, peroxisomal, gene Acaa1a, UniProt P21775, EC 2.3.1.16, 2.3.1.155, 2.3.1.9
  a 3-oxoacyl-CoA + CoA => an acyl-CoA + acetyl-CoA [RHEA:21564] PMID:9325339
  acetoacetyl-CoA + CoA => 2 acetyl-CoA [RHEA:21036] PMID:9325339
  a very-long-chain 3-oxoacyl-CoA + CoA => a very long-chain fatty acyl-CoA + acetyl-CoA [RHEA:78895]
  3-oxo-triacontanoyl-CoA + CoA => octacosanoyl-CoA + acetyl-CoA [RHEA:85327]
  3-oxooctacosanyol-CoA + CoA => hexacosanoyl-CoA + acetyl-CoA [RHEA:85331]
  3-oxohexacosanoyl-CoA + CoA => tetracosanoyl-CoA + acetyl-CoA [RHEA:78639]
  3-oxotetracosanoyl-CoA + CoA => docosanoyl-CoA + acetyl-CoA [RHEA:78567]
  3-oxo-(17Z)-hexacosenoyl-CoA + CoA => (15Z)-tetracosenoyl-CoA + acetyl-CoA [RHEA:83127]
  3-oxo-(15Z)-tetracosenoyl-CoA + CoA => (13Z)-docosenoyl-CoA + acetyl-CoA [RHEA:83083]
  3-oxo-(6Z,9Z,12Z,15Z,18Z,21Z)-tetracosahexaenoyl-CoA + CoA => (4Z,7Z,10Z,13Z,16Z,19Z)-docosahexaenoyl-CoA + acetyl-CoA [RHEA:39131]
  3-oxo-(6Z,9Z,12Z,15Z,18Z)-tetracosapentaenoyl-CoA + CoA => (4Z,7Z,10Z,13Z,16Z)-docosapentaenoyl-CoA + acetyl-CoA [RHEA:39147]
  a long-chain 3-oxo-fatty acyl-CoA + CoA => a long-chain fatty acyl-CoA + acetyl-CoA [RHEA:78899] PMID:9325339
  3-oxodocosanoyl-CoA + CoA => eicosanoyl-CoA + acetyl-CoA [RHEA:78583] PMID:9325339
  3-oxoeicosanoyl-CoA + CoA => octadecanoyl-CoA + acetyl-CoA [RHEA:78599] PMID:9325339
  3-oxooctadecanoyl-CoA + CoA => hexadecanoyl-CoA + acetyl-CoA [RHEA:35279] PMID:9325339
  3-oxohexadecanoyl-CoA + CoA => tetradecanoyl-CoA + acetyl-CoA [RHEA:18161] PMID:9325339
  3-oxotetradecanoyl-CoA + CoA => dodecanoyl-CoA + acetyl-CoA [RHEA:31091] PMID:9325339
  3-oxo-(13Z)-docosenoyl-CoA + CoA => (11Z)-eicosenoyl-CoA + acetyl-CoA [RHEA:83095]
  3-oxo-(11Z)-eicosenoyl-CoA + CoA => (9Z)-octadecenoyl-CoA + acetyl-CoA [RHEA:83099]
  3-oxo-(9Z-octadecenoyl)-CoA + CoA => (7Z)-hexadecenoyl-CoA + acetyl-CoA [RHEA:47400]
  3-oxo-(7Z-hexadecenoyl)-CoA + CoA => (5Z)-tetradecenoyl-CoA + acetyl-CoA [RHEA:47444]
  3-oxo-(5Z-tetradecenoyl)-CoA + CoA => (3Z)-dodecenoyl-CoA + acetyl-CoA [RHEA:47460]
  3-oxo-(11Z)-docosenoyl-CoA + CoA => (9Z)-eicosenoyl-CoA + acetyl-CoA [RHEA:83331]
  3-oxo-(9Z)-eicosenoyl-CoA + CoA => (7Z)-octadecenoyl-CoA + acetyl-CoA [RHEA:83367]
  3-oxo-(7Z)-octadecenoyl-CoA + CoA => (5Z)-hexadecenoyl-CoA + acetyl-CoA [RHEA:83383]
  3-oxo-(5Z)-hexadecenoyl-CoA + CoA => (3Z)-tetradecenoyl-CoA + acetyl-CoA [RHEA:83399]
  (7Z,10Z,13Z,16Z)-3-oxodocosatetraenoyl-CoA + CoA => (5Z,8Z,11Z,14Z)-eicosatetraenoyl-CoA + acetyl-CoA [RHEA:84391]
  3-oxo-(7Z,10Z,13Z,16Z,19Z)-docosapentaenoyl-CoA + CoA => (5Z,8Z,11Z,14Z,17Z)-eicosapentaenoyl-CoA + acetyl-CoA [RHEA:84311]
  3-oxo-(8Z,11Z,14Z)-eicosatrienoyl-CoA + CoA => (6Z,9Z,12Z)-octadecatrienoyl-CoA + acetyl-CoA [RHEA:84903]
  3-oxo-(8Z,11Z,14Z,17Z)-eicosatetraenoyl-CoA + CoA => (6Z,9Z,12Z,15Z)-octadecatetraenoyl-CoA + acetyl-CoA [RHEA:84835]
  3-oxo-(6Z,9Z,12Z)-octadecatrienoyl-CoA + CoA => (4Z,7Z,10Z)-hexadecatrienoyl-CoA + acetyl-CoA [RHEA:84715]
  3-oxo-(6Z,9Z,12Z,15Z)-octadecatetraenoyl-CoA + CoA => (4Z,7Z,10Z,13Z)-hexadecatetraenoyl-CoA + acetyl-CoA [RHEA:84839]
  3-oxo-(7Z,10Z)-hexadecadienoyl-CoA + CoA => (5Z,8Z)-tetradecadienoyl-CoA + acetyl-CoA [RHEA:84451]
  3-oxo-(7Z,10Z,13Z)-hexadecatrienoyl-CoA + CoA => (5Z,8Z,11Z)-tetradecatrienoyl-CoA + acetyl-CoA [RHEA:84699]
  3-oxo-(8Z,11Z)-tetradecadienoyl-CoA + CoA => (6Z,9Z)-dodecadienoyl-CoA + acetyl-CoA [RHEA:84703]
  a medium-chain 3-oxoacyl-CoA + CoA => a medium-chain fatty acyl-CoA + acetyl-CoA [RHEA:78903] PMID:9325339
  3-oxododecanoyl-CoA + CoA => decanoyl-CoA + acetyl-CoA [RHEA:31183] PMID:9325339
  3-oxodecanoyl-CoA + CoA => octanoyl-CoA + acetyl-CoA [RHEA:31087] PMID:9325339
  3-oxooctanoyl-CoA + CoA => hexanoyl-CoA + acetyl-CoA [RHEA:31203] PMID:9325339
  3-oxohexadecanedioyl-CoA + CoA => tetradecanedioyl-CoA + acetyl-CoA [RHEA:40343] PMID:9325339
  Location: Peroxisome
  Function: Responsible for the thiolytic cleavage of straight chain 3-keto fatty acyl-CoAs (3-oxoacyl-CoAs) (PubMed:9325339). Plays an important role in fatty acid peroxisomal beta-oxidation (PubMed:9325339). Catalyzes the cleavage of short, medium, long, and very long straight chain 3-oxoacyl-CoAs (PubMed:9325339). Medium chain straight 3-oxoacyl-CoAs are preferred substrates (PubMed:9325339).
  Evidence for the pathway: experimental (PMID:9325339)
Member: 3-ketoacyl-CoA thiolase B, peroxisomal, gene Acaa1b, UniProt P07871, EC 2.3.1.155, 2.3.1.16, 2.3.1.9
  a 3-oxoacyl-CoA + CoA => an acyl-CoA + acetyl-CoA [RHEA:21564] PMID:10064897, PMID:2882519
  acetoacetyl-CoA + CoA => 2 acetyl-CoA [RHEA:21036] PMID:10064897
  a very-long-chain 3-oxoacyl-CoA + CoA => a very long-chain fatty acyl-CoA + acetyl-CoA [RHEA:78895]
  3-oxo-triacontanoyl-CoA + CoA => octacosanoyl-CoA + acetyl-CoA [RHEA:85327]
  3-oxooctacosanyol-CoA + CoA => hexacosanoyl-CoA + acetyl-CoA [RHEA:85331]
  3-oxohexacosanoyl-CoA + CoA => tetracosanoyl-CoA + acetyl-CoA [RHEA:78639]
  3-oxotetracosanoyl-CoA + CoA => docosanoyl-CoA + acetyl-CoA [RHEA:78567]
  3-oxo-(17Z)-hexacosenoyl-CoA + CoA => (15Z)-tetracosenoyl-CoA + acetyl-CoA [RHEA:83127]
  3-oxo-(15Z)-tetracosenoyl-CoA + CoA => (13Z)-docosenoyl-CoA + acetyl-CoA [RHEA:83083]
  3-oxo-(6Z,9Z,12Z,15Z,18Z,21Z)-tetracosahexaenoyl-CoA + CoA => (4Z,7Z,10Z,13Z,16Z,19Z)-docosahexaenoyl-CoA + acetyl-CoA [RHEA:39131]
  3-oxo-(6Z,9Z,12Z,15Z,18Z)-tetracosapentaenoyl-CoA + CoA => (4Z,7Z,10Z,13Z,16Z)-docosapentaenoyl-CoA + acetyl-CoA [RHEA:39147]
  a long-chain 3-oxo-fatty acyl-CoA + CoA => a long-chain fatty acyl-CoA + acetyl-CoA [RHEA:78899]
  3-oxodocosanoyl-CoA + CoA => eicosanoyl-CoA + acetyl-CoA [RHEA:78583] PMID:2882519
  3-oxoeicosanoyl-CoA + CoA => octadecanoyl-CoA + acetyl-CoA [RHEA:78599] PMID:2882519
  3-oxooctadecanoyl-CoA + CoA => hexadecanoyl-CoA + acetyl-CoA [RHEA:35279] PMID:2882519
  3-oxohexadecanoyl-CoA + CoA => tetradecanoyl-CoA + acetyl-CoA [RHEA:18161] PMID:10064897, PMID:2882519
  3-oxotetradecanoyl-CoA + CoA => dodecanoyl-CoA + acetyl-CoA [RHEA:31091]
  3-oxo-(13Z)-docosenoyl-CoA + CoA => (11Z)-eicosenoyl-CoA + acetyl-CoA [RHEA:83095]
  3-oxo-(11Z)-eicosenoyl-CoA + CoA => (9Z)-octadecenoyl-CoA + acetyl-CoA [RHEA:83099]
  3-oxo-(9Z-octadecenoyl)-CoA + CoA => (7Z)-hexadecenoyl-CoA + acetyl-CoA [RHEA:47400]
  3-oxo-(7Z-hexadecenoyl)-CoA + CoA => (5Z)-tetradecenoyl-CoA + acetyl-CoA [RHEA:47444]
  3-oxo-(5Z-tetradecenoyl)-CoA + CoA => (3Z)-dodecenoyl-CoA + acetyl-CoA [RHEA:47460]
  3-oxo-(11Z)-docosenoyl-CoA + CoA => (9Z)-eicosenoyl-CoA + acetyl-CoA [RHEA:83331]
  3-oxo-(9Z)-eicosenoyl-CoA + CoA => (7Z)-octadecenoyl-CoA + acetyl-CoA [RHEA:83367]
  3-oxo-(7Z)-octadecenoyl-CoA + CoA => (5Z)-hexadecenoyl-CoA + acetyl-CoA [RHEA:83383]
  3-oxo-(5Z)-hexadecenoyl-CoA + CoA => (3Z)-tetradecenoyl-CoA + acetyl-CoA [RHEA:83399]
  (7Z,10Z,13Z,16Z)-3-oxodocosatetraenoyl-CoA + CoA => (5Z,8Z,11Z,14Z)-eicosatetraenoyl-CoA + acetyl-CoA [RHEA:84391]
  3-oxo-(7Z,10Z,13Z,16Z,19Z)-docosapentaenoyl-CoA + CoA => (5Z,8Z,11Z,14Z,17Z)-eicosapentaenoyl-CoA + acetyl-CoA [RHEA:84311]
  3-oxo-(8Z,11Z,14Z)-eicosatrienoyl-CoA + CoA => (6Z,9Z,12Z)-octadecatrienoyl-CoA + acetyl-CoA [RHEA:84903]
  3-oxo-(8Z,11Z,14Z,17Z)-eicosatetraenoyl-CoA + CoA => (6Z,9Z,12Z,15Z)-octadecatetraenoyl-CoA + acetyl-CoA [RHEA:84835]
  3-oxo-(6Z,9Z,12Z)-octadecatrienoyl-CoA + CoA => (4Z,7Z,10Z)-hexadecatrienoyl-CoA + acetyl-CoA [RHEA:84715]
  3-oxo-(6Z,9Z,12Z,15Z)-octadecatetraenoyl-CoA + CoA => (4Z,7Z,10Z,13Z)-hexadecatetraenoyl-CoA + acetyl-CoA [RHEA:84839]
  3-oxo-(7Z,10Z)-hexadecadienoyl-CoA + CoA => (5Z,8Z)-tetradecadienoyl-CoA + acetyl-CoA [RHEA:84451]
  3-oxo-(7Z,10Z,13Z)-hexadecatrienoyl-CoA + CoA => (5Z,8Z,11Z)-tetradecatrienoyl-CoA + acetyl-CoA [RHEA:84699]
  3-oxo-(8Z,11Z)-tetradecadienoyl-CoA + CoA => (6Z,9Z)-dodecadienoyl-CoA + acetyl-CoA [RHEA:84703]
  a medium-chain 3-oxoacyl-CoA + CoA => a medium-chain fatty acyl-CoA + acetyl-CoA [RHEA:78903]
  3-oxododecanoyl-CoA + CoA => decanoyl-CoA + acetyl-CoA [RHEA:31183]
  3-oxodecanoyl-CoA + CoA => octanoyl-CoA + acetyl-CoA [RHEA:31087]
  3-oxooctanoyl-CoA + CoA => hexanoyl-CoA + acetyl-CoA [RHEA:31203] PMID:10064897
  3-oxohexadecanedioyl-CoA + CoA => tetradecanedioyl-CoA + acetyl-CoA [RHEA:40343] PMID:10064897
  Location: Peroxisome
  Evidence for the pathway: experimental (PMID:10064897, PMID:2882519)
Member: Peroxisomal acyl-coenzyme A oxidase 1, gene Acox1, UniProt P07872, EC 1.3.3.6
  a 2,3-saturated acyl-CoA + O2 => a (2E)-enoyl-CoA + H2O2 [RHEA:38959] PMID:16672280, PMID:7503725, PMID:1400324, PMID:7462191, PMID:11872165
  a very-long-chain 2,3-saturated fatty acyl-CoA + O2 => a very-long-chain (2E)-enoyl-CoA + H2O2 [RHEA:78847] PMID:1400324
  triacontanoyl-CoA + O2 => (2E)-triacontenoyl-CoA + H2O2 [RHEA:85319]
  octacosanoyl-CoA + O2 => (2E)-octacosenoyl-CoA + H2O2 [RHEA:85323]
  hexacosanoyl-CoA + O2 => (2E)-hexacosenoyl-CoA + H2O2 [RHEA:78631]
  tetracosanoyl-CoA + O2 => (2E)-tetracosenoyl-CoA + H2O2 [RHEA:40319] PMID:1400324
  (17Z)-hexacosenoyl-CoA + O2 => (2E,17Z)-hexacosadienoyl-CoA + H2O2 [RHEA:83115]
  (15Z)-tetracosenoyl-CoA + O2 => (2E,15Z)-tetracosadienoyl-CoA + H2O2 [RHEA:83047]
  (6Z,9Z,12Z,15Z,18Z)-tetracosapentaenoyl-CoA + O2 => (2E,6Z,9Z,12Z,15Z,18Z)-tetracosahexaenoyl-CoA + H2O2 [RHEA:39135]
  (6Z,9Z,12Z,15Z,18Z,21Z)-tetracosahexaenoyl-CoA + O2 => (2E,6Z,9Z,12Z,15Z,18Z,21Z)-tetracosaheptaenoyl-CoA + H2O2 [RHEA:39119]
  a long-chain 2,3-saturated fatty acyl-CoA + O2 => a long-chain (2E)-enoyl-CoA + H2O2 [RHEA:78851] PMID:7503725
  a long-chain 2,3-saturated fatty acyl-CoA + O2 => a long-chain (2E)-enoyl-CoA + H2O2 [RHEA:78851] PMID:7503725
  docosanoyl-CoA + O2 => (2E)-docosenoyl-CoA + H2O2 [RHEA:78571]
  eicosanoyl-CoA + O2 => (2E)-eicosenoyl-CoA + H2O2 [RHEA:78587]
  octadecanoyl-CoA + O2 => (2E)-octadecenoyl-CoA + H2O2 [RHEA:38971] PMID:7462191
  octadecanoyl-CoA + O2 => (2E)-octadecenoyl-CoA + H2O2 [RHEA:38971] PMID:7503725
  hexadecanoyl-CoA + O2 => (2E)-hexadecenoyl-CoA + H2O2 [RHEA:40167] PMID:1400324
  hexadecanoyl-CoA + O2 => (2E)-hexadecenoyl-CoA + H2O2 [RHEA:40167] PMID:7503725
  hexadecanoyl-CoA + O2 => (2E)-hexadecenoyl-CoA + H2O2 [RHEA:40167] PMID:7503725
  tetradecanoyl-CoA + O2 => (2E)-tetradecenoyl-CoA + H2O2 [RHEA:40183] PMID:7503725
  tetradecanoyl-CoA + O2 => (2E)-tetradecenoyl-CoA + H2O2 [RHEA:40183] PMID:7503725
  (13Z)-docosenoyl-CoA + O2 => (2E,13Z)-docosadienoyl-CoA + H2O2 [RHEA:83059]
  (11Z)-eicosenoyl-CoA + O2 => (2E,11Z)-eicosadienoyl-CoA + H2O2 [RHEA:86155]
  (9Z)-octadecenoyl-CoA + O2 => (2E,9Z)-octadecadienoyl-CoA + H2O2 [RHEA:86167]
  (7Z)-hexadecenoyl-CoA + O2 => (2E,7Z)-hexadecadienoyl-CoA + H2O2 [RHEA:86487]
  (5Z)-tetradecenoyl-CoA + O2 => (2E,5Z)-tetradecadienoyl-CoA + H2O2 [RHEA:86591]
  (11Z)-docosenoyl-CoA(4-) + O2 => (2E,11Z)-docosadienoyl-CoA + H2O2 [RHEA:86107]
  (9Z)-eicosenoyl-CoA + O2 => (2E,9Z)-eicosadienoyl-CoA + H2O2 [RHEA:87099]
  (7Z)-octadecenoyl-CoA + O2 => (2E,7Z)-octadecadienoyl-CoA + H2O2 [RHEA:87103]
  (5Z)-hexadecenoyl-CoA + O2 => (2E,5Z)-hexadecadienoyl-CoA + H2O2 [RHEA:87107]
  (4Z,7Z,10Z,13Z,16Z)-docosapentaenoyl-CoA + O2 => (2E,4Z,7Z,10Z,13Z,16Z)-docosahexaenoyl-CoA + H2O2 [RHEA:84735]
  (4Z,7Z,10Z,13Z,16Z,19Z)-docosahexaenoyl-CoA + O2 => (2E,4Z,7Z,10Z,13Z,16Z,19Z)-docosaheptaenoyl-CoA + H2O2 [RHEA:84211]
  (5Z,8Z,11Z,14Z)-eicosatetraenoyl-CoA + O2 => (2E,5Z,8Z,11Z,14Z)-eicosatetraenoyl-CoA + H2O2 [RHEA:84859]
  (5Z,8Z,11Z,14Z,17Z)-eicosapentaenoyl-CoA + O2 => (2E,5Z,8Z,11Z,14Z,17Z)-eicosahexaenoyl-CoA + H2O2 [RHEA:69643]
  (6Z,9Z,12Z)-octadecatrienoyl-CoA + O2 => (2E,6Z,9Z,12Z)-octadecatetraenoyl-CoA + H2O2 [RHEA:84907]
  (6Z,9Z,12Z,15Z)-octadecatetraenoyl-CoA + O2 => (2E,6Z,9Z,12Z,15Z)-octadecapentaenoyl-CoA + H2O2 [RHEA:84723]
  (4Z,7Z,10Z)-hexadecatrienoyl-CoA + O2 => (2E,4Z,7Z,10Z)-hexadecatetraenoyl-CoA + H2O2 [RHEA:84911]
  (4Z,7Z,10Z,13Z)-hexadecatetraenoyl-CoA + O2 => (2E,4Z,7Z,10Z,13Z)-hexadecapentaenoyl-CoA + H2O2 [RHEA:84727]
  (5Z,8Z,11Z)-tetradecatrienoyl-CoA + O2 => (2E,5Z,8Z,11Z)-tetradecatetraenoyl-CoA + H2O2 [RHEA:84731]
  a medium-chain 2,3-saturated fatty acyl-CoA + O2 => a medium-chain (2E)-enoyl-CoA + H2O2 [RHEA:78855] PMID:7503725
  a medium-chain 2,3-saturated fatty acyl-CoA + O2 => a medium-chain (2E)-enoyl-CoA + H2O2 [RHEA:78855] PMID:16672280, PMID:7503725
  dodecanoyl-CoA + O2 => (2E)-dodecenoyl-CoA + H2O2 [RHEA:40171] PMID:7503725
  dodecanoyl-CoA + O2 => (2E)-dodecenoyl-CoA + H2O2 [RHEA:40171] PMID:16672280, PMID:7503725
  decanoyl-CoA + O2 => (2E)-decenoyl-CoA + H2O2 [RHEA:40179] PMID:7503725
  octanoyl-CoA + O2 => (2E)-octenoyl-CoA + H2O2 [RHEA:40175] PMID:7503725
  hexanoyl-CoA + O2 => (2E)-hexenoyl-CoA + H2O2 [RHEA:40311] PMID:1400324
  hexadecanedioyl-CoA + O2 => (2E)-hexadecenedioyl-CoA + H2O2 [RHEA:40275] PMID:1400324
  glutaryl-CoA + O2 => (2E)-glutaconyl-CoA + H2O2 [RHEA:40315] PMID:1400324
  Cofactors: FAD
  Location: Peroxisome
  Function: Involved in the initial and rate-limiting step of peroxisomal beta-oxidation of straight-chain saturated and unsaturated very-long-chain fatty acids. Catalyzes the desaturation of fatty acyl-CoAs that have a saturated bond between C2 and C3 (2,3-saturated acyl-CoA) to 2-trans-enoyl-CoAs ((2E)-enoyl-CoAs), and donates electrons directly to molecular oxygen (O(2)), thereby producing hydrogen peroxide (H(2)O(2)). May play a role in peroxisomal beta-oxidation step in polyunsaturated fatty acids (PUFAs) biosynthesis. Possibly regulates systemic levels of docosahexaenoic acid (DHA, C22:6n-3) through a process involving endoplasmic reticulum desaturation and elongation of alpha-linolenic acid (ALA, C18:3n-3) to form tetracosahexaenoic acid (THA, C24:6n-3), which is then beta-oxidized to DHA in peroxisomes (By similarity). Involved in VLCFA-dependent hepatic-to-adipose tissue inter-organ signaling in response to diet. Through hepatic beta-oxidation of THA, may regulate THA systemic levels and THA-dependent activation of FFAR4 signaling in adipocytes, limiting adipose tissue thermogenesis (By similarity).
  Function: [Isoform 1]: Shows highest activity against medium-chain fatty acyl-CoAs. Shows optimum activity with a chain length of 10 carbons (decanoyl-CoA) in vitro.
  Function: [Isoform 2]: Is active against a much broader range of substrates and shows activity towards long-chain acyl-CoAs.
Member: Peroxisomal acyl-coenzyme A oxidase 2, gene Acox2, UniProt P97562, EC 1.3.3.6
  a 2,3-saturated acyl-CoA + O2 => a (2E)-enoyl-CoA + H2O2 [RHEA:38959] PMID:1400324
  isopentadecanoyl-CoA + O2 => (2E)-13-methyltetradecenoyl-CoA + H2O2 [RHEA:86699]
  isoheptadecanoyl-coA + O2 => (2E)-15-methylhexadecenoyl-CoA + H2O2 [RHEA:86619]
  (2S)-pristanoyl-CoA + O2 => (2E)-pristenoyl-CoA + H2O2 [RHEA:40459] PMID:1400324
  (25S)-3alpha,7alpha,12alpha-trihydroxy-5beta-cholestan-26-oyl-CoA + O2 => (24E)-3alpha,7alpha,12alpha-trihydroxy-5beta-cholest-24-en-26-oyl-CoA + H2O2 [RHEA:46728] PMID:1400324
  decanoyl-CoA + O2 => (2E)-decenoyl-CoA + H2O2 [RHEA:40179]
  hexadecanoyl-CoA + O2 => (2E)-hexadecenoyl-CoA + H2O2 [RHEA:40167]
  Cofactors: FAD
  Location: Peroxisome
  Evidence for the pathway: by similarity
Member: Peroxisomal acyl-coenzyme A oxidase 3, gene Acox3, UniProt Q63448, EC 1.3.3.6
  a 2,3-saturated acyl-CoA + O2 => a (2E)-enoyl-CoA + H2O2 [RHEA:38959] PMID:1400324
  (2S)-pristanoyl-CoA + O2 => (2E)-pristenoyl-CoA + H2O2 [RHEA:40459] PMID:1400324
  decanoyl-CoA + O2 => (2E)-decenoyl-CoA + H2O2 [RHEA:40179]
  hexadecanoyl-CoA + O2 => (2E)-hexadecenoyl-CoA + H2O2 [RHEA:40167] PMID:1400324
  tetracosanoyl-CoA + O2 => (2E)-tetracosenoyl-CoA + H2O2 [RHEA:40319] PMID:1400324
  hexadecanedioyl-CoA + O2 => (2E)-hexadecenedioyl-CoA + H2O2 [RHEA:40275] PMID:1400324
  Cofactors: FAD
  Location: Peroxisome
  Function: Involved in peroxisomal beta-oxidation of branched-chain fatty acids (BCFAs). Catalyzes the initial and rate-limiting dehydrogenation step that removes two hydrogen molecules and introduces a trans double bond between the alpha and beta carbons of the acyl CoA molecules while generating hydrogen peroxide as a by-product (Probable). Metabolizes multi-methyl-branched fatty acyl-CoA esters such as (2S)-pristanoyl-CoA, displaying redundancy with ACOX3 (Probable). Can oxidize straight-chain mono- and dicarboxylyl fatty acyl-CoAs with lower efficiency (Probable).
  Evidence for the pathway: curator inference (PMID:1400324)
